# metallothionein 3
KEGG ortholog K14740
Symbol: MT3

Functional classification:
* KEGG Orthology (KO) > Brite Hierarchies > Protein families: genetic information processing > Mitochondrial biogenesis
* Mitochondrial biogenesis > Mitochondrial quality control factors > Regulator of mitochondrial biogenesis > Nuclear respiratory factors

Genes in model organisms:
* Homo sapiens (human): MT3
* Mus musculus (house mouse): Mt3
* Rattus norvegicus (rat): Mt3

References:
* Thirumoorthy N et al. Metallothionein: an overview. World J Gastroenterol 13:993-6 (2007) doi:10.3748/wjg.v13.i7.993
* Carpene E et al. Metallothionein functions and structural characteristics. J Trace Elem Med Biol 21 Suppl 1:35-9 (2007) doi:10.1016/j.jtemb.2007.09.011
* Palmiter RD et al. MT-III, a brain-specific member of the metallothionein gene family. Proc Natl Acad Sci U S A 89:6333-7 (1992) PMID:1631128
